Role of cell cycle regulators in the cellular dormancy (“intrinsic dormancy”) mechanism
Tumor dormancy: potential therapeutic target in tumor recurrence and metastasis prevention. Sih-han Wang, et al. Exp Hematol Oncol. 2013;2:29-29. PMC4176492, F2

Role of cell cycle regulators in the cellular dormancy (“intrinsic dormancy”) mechanism. (a) In the “typical” cell cycle pathway, upregulation of CDK inhibitors, such as p21 and p27, can inhibit cells from entering the cell cycle by downregulating cyclin/CDK activation. In this scenario, cells can enter into a quiescent state (G0). The ubiquitin ligase APC/CDH1 enhances the upregulation of p21/p27 expression by increasing the degradation of Skp2 (one of the units that constitute SCF, a p21/p27/p57 inhibitor). (b) The DREAM complex in the quiescent state (G0). MuvB recruits and interacts with p130 (RB-like), E2F4, and dimerization partner (DP), forming the DREAM complex. DYRK phosphorylates MuvB and activates the DREAM complex, which triggers cells to become quiescent. DYRK also stabilizes p27Kip1 through phosphorylation and prevents cells from moving into the G1 phase by reducing the expression of cyclin D.

Possible Homo sapiens genes, matched automatically to the figure's text: SKP2, APC, CDH1, E2F4
